Altered, Meiotic chromosome dynamics leads to Altered, Chromosome number
Key event relationship 738, AOP-Wiki
Upstream event: Altered, Meiotic chromosome dynamics
Downstream event: Altered, Chromosome number

Taxa (evidence): mouse (moderate)
Sex: Female (moderate)

Part of:
- Chemical binding to tubulin in oocytes leading to aneuploid offspring (AOP 106)

Description:
Chromosome dynamics refers to the ability of chromosomes to congress at the metaphase plate before segregation and attach in an amphitelic orientation [Mailhes and Marchetti, 2010]. Amphitelic refers to the proper attachment of homologous chromosomes to a bipolar spindle and their orientation to opposite poles. Each daughter cell is then expected to receive one chromosome (composed of two chromatids), resulting in a haploid state. Cells have the SAC that monitors chromosome dynamics and should prevent anaphase from occurring in the presence of misaligned chromosomes, however, especially in oocytes, the SAC is not always able to arrest meiotic progression in the presence of misaligned chromosomes.
In this KER, alterations in chromosome dynamics lead to incorrect congression and alignment. In addition, the SAC fails to prevent chromosome segregation, resulting in an aneuploid cell.

Weight of evidence:
Weak.

Biological plausibility:
The weight of evidence for this KER is weak. The mechanistic aspects of chromosome dynamics are well understood [Bennabi et al., 2016; Touati and Wassmann, 2016]. It is broadly understood that correct chromosome alignment is required for to produce an egg with the correct number of chromosomes and that the probability of an aneuploid egg is increased when chromosomes fail to align correctly. However, chromosome misalignment does not always lead to subsequent errors in chromosome segregation. This may be due in part to the important role of the SAC in blocking chromosome segregation when chromosomes are not correctly aligned [Amon, 1999; Musacchio and Salmon, 2007; Polanski, 2013; Musacchio, 2015]. At this time, there is not complete mechanistic understanding of every step in this process.

Empirical evidence:
There are insufficient empirical data examining the concordance between chromosome dynamics and generation of aneuploidy oocytes because very few studies have examined chromosome dynamics in these cells.
Two in vitro studies have investigated chromosome congression defects and aneuploidy in mouse oocytes. Using nocodazole and 2-methoxyestradiol these studies demonstrated that there is a temporal and dose-response related consistency among the events; i.e., downstream KEs are occurring at higher doses and later time points than upstream KEs [Shen et al., 2005; Eichenlaub-Ritter et al., 2007]. Specifically, exposure of mouse oocytes to increasing concentrations of 2-methoxyestradiol demonstrates: 1) abnormal spindle formation beginning at 3.75 uM (53% of cells), and increasing to 75% at 5 uM, and 100% by 7.5 uM; 2) hyperploidy occurring at 6%, 23% and 100% at 3.75, 5 and 7.5 uM, respectively; and 3) abnormal spindle forming as early as 9 hr, and aneuploidy arising by 16 hrs. Similarly, in Shen et al. (2005), mouse oocytes exposed to nocodazole showed abnormal chromosome alignment in 9%, 22% and 23% of oocytes, which is concordant with a 0%, 3% and 10% increase in hyperploid oocytes at 20nM, 30nM and 40nM, respectively. Moreover, alignment errors were measured at 13 hr, whereas aneuploidy was found at 16 hr. Both of these studies demonstrate that errors in chromosome alignment occur earlier and at higher rates than aneuploidy in eggs. A causal correlation between chromosome misalignment and generation of aneuploid oocytes has been reported after exposure to bisphenol A [Hunt et al., 2003].
Additional evidence is coming from some studies investigating the effects of protein deficiencies in mouse oocytes, and reporting a relationship between altered chromosome dynamics and aneuploidy [Mc Guinness et al., 2009; Ou et al., 2010; Baumann et al., 2017]. Targeting deletion of Bub1 in mouse oocytes leads to defective chromosome segregation and aneuploidy is monitored for the whole chromosome set by the multicoloured SKY FISH approach [Mc Guinness et al. 2009]. After depletion in mouse oocytes of the MTOC component p38a chromosome congression defects are 8 times more frequent than in controls, and under these conditions the incidence of aneuploid oocytes is about 8-fold higher [Ou et al., 2010]. In a study carried out using a oocyte conditional pericentrin knockout mouse model and live cell imaging, it has been demonstrated that unattached kinetochores, merotelic attachments, misaligned and uncongressed chromosomes are significantly increased and this is causing an increase of ploidy defects [Baumann et al., 2017]. Although based on genetic models, these data provide a direct evidence of the mechanisms involved in this KER.

Uncertainties and inconsistencies:
Although there are no inconsistent results reported, it is important to note that very few studies have measured chromosome dynamics and induction of aneuploidy in oocytes.

Known modulating factors:
Due to the lack of information about the shape of the response-response relationship, modulating factors cannot be identified in this KER.

Quantitative understanding:
There is a large amount of uncertainty surrounding the qualitative and quantitative association between these two endpoints.

Response-response relationship:
Data are available on the dose-response relationship for aneuploidy induction in oocytes (KEdownstream) treated with colchicine [Mailhes et al., 1988; Mailhes et al., 1990], vinblastine [Russo and Pacchierotti, 1988; Mailhes et al., 1993] or 2-methoxyestradiol [Eichenlaub-Ritter et al., 2007], which are consistent with the threshold relationship established in mitotic cells [Elhajouji et al., 2011]. Unfortunately, dose-effect relationships have not been established for chromosome dynamics alterations (KEupstream) at the first meiotic division. Thus, it is not possible to establish the shape of the response-response relationship between chromosome dynamics alteratiions (KEupstream) and altered chromosome nubmer in oocytes (KEdownstream).

Time scale:
As noted before, chromosome dynamics on the metaphase plate of oocytes may last a few hours before anaphase onset. The first meiotic anaphase lasts about 25 min equally distributed between anaphase-1, characterized by increased spindle length and movement of chromosomes towards the poles, and anaphase-2 at the end of which chromosomes reach the poles and aggregate into condensed clusters [Wei et al., 2018]. Thus, it is expected that alterations of chromosome number in the oocyte (KEdownstream) would lag alterations of meiotic chromosome dynamics (KEupstream) by hours, although no studies have been carried out until now to specifically address the time-scale of events linking chromosome dynamics alteratiions (KEupstream) and altered chromosome nubmer in oocytes (KEdownstream).

Feedback loops:
In mitotic and meiotic cells, anaphase onset and ensuing chromosome distribution is under checkpoint control that may delay anaphase onset until chromosomes are correctly aligned on the spindle equator, as signaled by specific molecular events [Nagaoka et al., 2012; Musacchio et al., 2015; Webster and Schuh, 2017]. Although the SAC in mammalian oocytes is deemed to be more tolerant to the presence of unaligned chromosomes, its role in preventing aneuploidy is proven in genetically modified or silenced systems [Mailhes and Marchetti 2010]. These checkpoint and signaling mechanisms therefore are expected to act as feedback loops, which may influence the time-scale of the KER between KEupstream (altered chromosome dynamics) and altered chromosome number in the oocyte (KEdownstream).

Taxonomic applicability:
Although this KER has only been measured in mouse oocytes, the process of meiosis, spindle formation and chromosome congression in eggs is thought to be similar across mammalian species.

References:
Amon A. 1999. The spindle checkpoint. Curr Opin Genet Dev 9:69-75.
Baumann C, Wang X, Yang L, Viveiros MM. 2017. Error-prone meiotic division and subfertility in mice with oocyte-conditional knockdown of pericentrin. J Cell Sci 130:1251-1262.
Bennabi I, Terret ME, Verlhac MH. 2016. Meiotic spindle assembly and chromosome segregation in oocytes. J Cell Biol 215:611-619.
Eichenlaub-Ritter U, Winterscheidt U, Vogt E, Shen Y, Tinneberg HR, Sorensen R. 2007. 2-methoxyestradiol induces spindle aberrations, chromosome congression failure, and nondisjunction in mouse oocytes. Biol Reprod 76:784–793.
Elhajouji A, Lukamowicz M, Cammerer Z, Kirsch-Volders M. 2011. Potential thresholds for genotoxic effects by micronucleus scoring. Mutagenesis 26:199-204.
Hunt PA, Koehler KE, Susiarjo M, Hodges CA, Ilagan A, Voigt RC, Thomas S, Thomas BF, Hassold TJ. 2003. Bisphenol a exposure causes meiotic aneuploidy in the female mouse. Curr Biol 13:546-553.
Mailhes JB, Preston RJ, Yuan ZP, Payne HS. 1988. Analysis of mouse metaphase II oocytes as an assay for chemically induced aneuploidy. Mutat Res 198:145–152.
Mailhes JB, Yuan ZP, Aardema MJ. 1990. Cytogenetic analysis of mouse oocytes and one-cell zygotes as a potential assay for heritable germ cell aneuploidy. Mutat Res 242:89–100.
Mailhes JB, Aardema MJ, Marchetti F. 1993. Investigation of aneuploidy induction in mouse oocytes following exposure to vinblastine-sulfate, pyrimethamine, diethylstilbestrol diphosphate, or chloral hydrate. Environ Mol Mutagen 22:107–114.
Mailhes JB, Marchetti F. 2010. Advances in understanding the genetic causes and mechanisms of female germ cell aneuploidy. Exp Rev Obst Gyn 5:687–706.
McGuinness BE, Anger M, Kouznetsova A, Gil-Bernabe AM, Helmhart W, Kudo NR, Wuensche A, Taylor S, Hoog C, Novak B, Nasmyth K. 2009. Regulation of APC/C activity in oocytes by a Bub1-dependent spindle assembly checkpoint. Curr Biol 19:369-380.
Musacchio A. 2015. The molecular biology of spindle assembly checkpoint signaling dynamics. Curr Biol 25:R1002-R1018.
Musacchio A, Salmon ED. 2007. The spindle-assembly checkpoint in space and time. Nat Rev Mol Cell Biol 2007; 8:379-93.
Nagaoka SI, Hassold TJ, Hunt PA. 2012. Human aneuploidy: Mechanisms and new insights into an age-old problem. Nat Rev Genet 13:493–504.
Ou XH, Li S, Xu BZ, Wang ZB, Quan S, Li M, Zhang QH, Ouyang YC, Schatten H, Xing FQ, Sun QY. 2010. p38alpha MAPK is a MTOC-associated protein regulating spindle assembly, spindle length and accurate chromosome segregation during mouse oocyte meiotic maturation. Cell Cycle 9:4130-4143.
Polanski Z. 2013. Spindle assembly checkpoint regulation of chromosome segregation in mammalian oocytes. Reprod Fertil Dev 25:472-483.
Russo A, Pacchierotti F. 1988. Meiotic arrest and aneuploidy induced by vinblastine in mouse oocytes. Mutat Res 202:215–221.
Shen Y, Betzendahl I, Sun F, Tinneberg HR, Eichenlaub-Ritter U. 2005. Non-invasive method to assess genotoxicity of nocodazole interfering with spindle formation in mammalian oocytes. Reprod Toxicol 19:459–471.
Touati SA, Wassmann K. 2016. How oocytes try to get it right: spindle checkpoint control in meiosis. Chromosoma 125:321-335.
Webster A, Schuh M. 2017. Mechanisms of aneuploidy in human eggs. Trends Cell Biol 27:55-68.
Wei Z, Greaney J, Zhou C, Homer H. 2018. Cdk1 inactivation induces post-anaphase-onset spindle migration and membrane protrusion required for extreme asymmetry in mouse oocytes. Nature Comm 9:4029. DOI: 10.1038/s41467-018-06510-9.